Possible Homo sapiens genes, matched automatically to the figure's text: MDC1, CNTN2, ATM

Caption: Model of Tax effects on the ATM-mediated DNA damage response pathway. Tax appears to interfere with the recruitment of MDC1 to DNA repair foci. As a result, p-ATM is not recruited efficiently to these sites and extension of γH2AX is inhibited. The disruption of this positive-feedback signaling results in premature attenuation of the DNA damage response.
Paper: Human T-Cell Leukemia Virus Type 1 Tax Attenuates the ATM-Mediated Cellular DNA Damage Response . Chandtip Chandhasin, et al. J Virol. 2008 Jul;82(14):6952-6961. PMC2446947, F9
Pathway figure: Model of Tax effects on the ATM-mediated DNA damage response pathway
